Pathway: polypeptide chain elongation
Organism: Polynucleobacter asymbioticus (strain DSM 18221 / CIP 109841 / QLW-P1DMWA-1) (Polynucleobacter necessarius subsp. asymbioticus)

Class: Protein biosynthesis

Member: Elongation factor P, gene efp (Pnuc_0413), UniProt A4SVW9
  Location: Cytoplasm
  Function: Involved in peptide bond synthesis. Stimulates efficient translation and peptide-bond synthesis on native or reconstituted 70S ribosomes in vitro. Probably functions indirectly by altering the affinity of the ribosome for aminoacyl-tRNA, thus increasing their reactivity as acceptors for peptidyl transferase.
  Evidence for the pathway: by sequence model
